Pathway figure: Dysbiotic Host-Microbiome Interactions in ME/CFS
Paper: Advancing Digital Precision Medicine for Chronic Fatigue Syndrome through Longitudinal Large-Scale Multi-Modal Biological Omics Modeling with Machine Learning and Artificial Intelligence. Ruoyun Xiong, et al. ArXiv. 2025 Jun 18;NA(NA). PMC12447721, F5
Text mining of the figure suggests these Homo sapiens genes: GNAZ, CD8A, CD8B, IFNG, BLNK, GZMA, ARID4B, GYPE, IL17A

Caption: This conceptual diagram visualizes the host-microbiome interactions in healthy conditions (left) and its disruption and transition into the disease state in ME/CFS (right). The base icons of the figure remain consistent, while gradients and changes in color and size visually represent the progression of the disease. Process of production and processing is represented by lines with arrows, where the color indicates an increase (red) or decrease (blue) in the pathway in disease; lines without arrows indicate correlations, with red representing positive and blue representing negative correlations. In healthy conditions, microbial metabolites support immune regulation, maintaining mucosal integrity and healthy inflammatory responses by positively regulating Treg and Th22 cell activity, and controlling Th17 activities, including the secretion of IL17 (purple cells), IL22 (blue), and IFNγ. These microbial metabolites also maintain many positive interactions with plasma metabolites like lipids, bile acids, vitamins, and phenols. In ME/CFS, there is a significant decrease in beneficial microbes and a disruption in metabolic pathways, marked by a decrease in the butyrate (brown-red dots) and BCAA (yellow) pathways and an increase in tryptophan (green) and benzoate (red) pathways. These changes are linked to gastrointestinal issues. In ME/CFS, the regulatory capacity of the immune system diminishes, leading to the loss of health-associated interactions with Th17, Th22, and Treg cells, and an increase in inflammatory immune activity. Pathogenic immune cells, including CD8 MAIT and γδ⊤ cells, show increased activity, along with the secretion of inflammatory cytokines such as IFNγ and GzmA, contributing to worsened general health and social functioning. Healthy interactions between gut microbial metabolites and plasma metabolites weaken or even reverse in the disease state. A notable strong connection increased in ME/CFS is benzoate transformation to hippurate, associated with emotional disturbances, sleep issues, and fatigue. Abbreviations: IFNγ, Interferon gamma; Th17, T helper 17 cells; Th22, T helper 22 cells; Treg, Regulatory T cells; GzmA, Granzyme A; MAIT, Mucosa-Associated Invariant T cells; γδ⊤, Gamma delta T cells; BCAA, Branched-Chain Amino Acids; GPE, Glycerophosphoethanolamine
